8-(4-sulfophenyl)theophylline
Rattus norvegicus, Comparative Toxicogenomics Database, MeSH C031433

Interactions in context:
- 8-(4-sulfophenyl)theophylline inhibits the reaction [[9-(2-hydroxy-3-nonyl)adenine co-treated with 4-nitrobenzylthioinosine] inhibits the reaction [Phenylephrine results in increased expression of NPPA mRNA]] (PMID 19966059)

Effects on cell and tissue processes:
- 8-(4-sulfophenyl)theophylline inhibits the reaction [2-Chloroadenosine results in decreased regulation of heart rate], in Cardiovascular System (PMID 2203898)
- 8-(4-sulfophenyl)theophylline inhibits the reaction [2-phenylaminoadenosine results in increased regulation of heart rate], in Cardiovascular System (PMID 2203898)
- 8-(4-sulfophenyl)theophylline inhibits the reaction [Adenosine-5'-(N-ethylcarboxamide) results in decreased regulation of heart rate], in Cardiovascular System (PMID 2203898)
- 8-(4-sulfophenyl)theophylline results in decreased response to purine-containing compound, in Stomach (PMID 11567657)
- [8-(4-sulfophenyl)theophylline results in decreased response to purine-containing compound] which results in decreased susceptibility to Adenosine, in Stomach (PMID 11567657)
